Pathway: biotin biosynthesis
Organism: Cupriavidus taiwanensis (strain DSM 17343 / BCRC 17206 / CCUG 44338 / CIP 107171 / LMG 19424 / R1) (Ralstonia taiwanensis (strain LMG 19424))

Class: Cofactor biosynthesis

Member: 8-amino-7-oxononanoate synthase, gene bioF (RALTA_A0124), UniProt B2AG98, EC 2.3.1.47
  6-carboxyhexanoyl-[ACP] + L-alanine + H(+) = (8S)-8-amino-7-oxononanoate + holo-[ACP] + CO2 [RHEA:42288]
  Cofactors: pyridoxal 5'-phosphate
  Function: Catalyzes the decarboxylative condensation of pimeloyl-[acyl-carrier protein] and L-alanine to produce 8-amino-7-oxononanoate (AON), [acyl-carrier protein], and carbon dioxide.
  Evidence for the pathway: by sequence model

Sub-pathway: biotin from 7,8-diaminononanoate
Step 2 of 2: Biotin synthase, gene bioB (RALTA_A0126), UniProt B2AGA0, EC 2.8.1.6
  (4R,5S)-dethiobiotin + (sulfur carrier)-SH + 2 reduced [2Fe-2S]-[ferredoxin] + 2 S-adenosyl-L-methionine = (sulfur carrier)-H + biotin + 2 5'-deoxyadenosine + 2 L-methionine + 2 oxidized [2Fe-2S]-[ferredoxin] [RHEA:22060]
  Cofactors: [4Fe-4S] cluster, [2Fe-2S] cluster
  Function: Catalyzes the conversion of dethiobiotin (DTB) to biotin by the insertion of a sulfur atom into dethiobiotin via a radical-based mechanism.
  Evidence for the pathway: by sequence model
